Caption: Valine, leucine and isoleucine degradation pathway. (2.6.1.42) Branched-chain-amino-acid aminotransferase 5, chloroplastic isoform X1. (1.2.4.4) 2-oxoisovalerate dehydrogenase subunit beta 1, mitochondrial. (1.3.8.4) Isovaleryl-CoA dehydrogenase mitochondrial. (2.3.1.9) Acetyl-CoA acetyltransferase, cytosolic 1. (2.6.1.40) Alanine–glyoxylate aminotransferase 2 homolog 1, mitochondrial. Red color represents significant and characterized enzymes based on Oryza sativa annotation. Green color represents significant and non-characterized enzymes. White color represents characterized enzymes based on Arabidopsis thaliana annotation.
Paper: Characterization of Dynamic Regulatory Gene and Protein Networks in Wheat Roots Upon Perceiving Water Deficit Through Comparative Transcriptomics Survey. Yousef Rahimi, et al. Front Plant Sci. 2021;12:710867. PMC8415571, F5
Pathway figure: Characterization of Dynamic Regulatory Gene and Protein Networks in Wheat Roots Upon Perceiving Water Deficit Through Comparative Transcriptomics Survey
